Butanoate metabolism in Burkholderia mallei (strain NCTC 10247)

Class: Lipid metabolism

Member: D-(-)-3-hydroxybutyrate oligomer hydrolase, gene BMA10247_1890, UniProt A3MME1, EC 3.1.1.22
  (3R)-hydroxybutanoate dimer + H2O = 2 (R)-3-hydroxybutanoate + H(+) [RHEA:10172]
  Location: Secreted
  Function: Participates in the degradation of poly-3-hydroxybutyrate (PHB). It works downstream of poly(3-hydroxybutyrate) depolymerase, hydrolyzing D(-)-3-hydroxybutyrate oligomers of various length (3HB-oligomers) into 3HB-monomers.
  Evidence for the pathway: by sequence model
